Transcription factor: HMG20B (high mobility group 20B)
Species: Homo sapiens
Database: TRRUST v2
Content: regulatory links found by sentence-based text mining and checked by hand

Targets, direction not stated (1):
- BRCA2 (BRCA2 DNA repair associated): PMID 21399666
